Elucidation of an anaerobic pathway for metabolism of l-carnitine–derived Gamma-butyrobetaine to trimethylamine in human gut bacteria
Elucidation of an anaerobic pathway for metabolism of l-carnitine–derived γ-butyrobetaine to trimethylamine in human gut bacteria. Lauren J. Rajakovich, et al. Proc Natl Acad Sci U S A. 2021 Aug 10;118(32):e2101498118. PMC8364193, F1

Anaerobic and aerobic bacterial metabolic pathways producing TMA from l-carnitine.

Automatic matches of the figure's words to Mus musculus gene names (unchecked): oh, Fmo3, Rhoh, rh
